Regulon: CusR regulon
Species: Escherichia coli K-12 MG1655
Database: RegulonDB 14.5
Description: CusR, "Cu-sensing regulator", regulates genes related to the copper and silver efflux systems under anaerobic growth and under extreme copper stress in aerobic growth CusR belongs to the two-component system CusS/CusR, which responds to increases in the copper concentration. Both cusR, encoding the response regulator, and cusS, encoding the sensor kinase, are organized in an operon that is located next to and in the opposite direction to an operon whose expression is activated by CusR CusR is able to bind to the cusRS-cusCFBA intergenic region in both its phosphorylated and unphosphorylated forms, but in its unphosphorylated form it binds to many other targets in the genome . The sensor proteins YedW, UhpB, and YedV, which also belong to two-component systems, can activate CusR via signal cross talk. This protein binds to the CusR box, which is a palindromic sequence also conserved in other organisms; the sequence is located in the regulatory regions of genes involved in copper-responsive systems and is regulated by proteins homologous to CusR. In the whole genome of Escherichia coli, only one copper box has been identified CusR is not an essential protein . Reviews: .
Encoded by: cusR
Also called: YlcA; CusR response regulator
Active forms: DNA-binding transcriptional activator CusR-phosphorylated
Regulator type: transcription factor
Targets: 14 genes (14 activated, 0 repressed, 0 both)
Sequences: binding site in capitals, flanks in lower case

Regulated transcription units and genes:
- hiuH-msrPQ (promoter hiuHp, sigma70): hiuH, hydroxyisourate hydrolase / transthyretin-related protein; msrP, protein-L-methionine sulfoxide reductase catalytic subunit MsrP; msrQ, membrane-bound flavocytochrome MsrQ
    activator when phosphorylated, site agcctggttcATTACAAAATTGTAATgctgctgtaa at 38.5 from the transcription start; strong evidence (automated inference based on similarity to consensus sequences; binding of purified proteins; gene expression analysis; high-throughput dna affinity purification (dap) sequencing). PMID 25568260, 27983483, 35816552, 34824476
- cyoABCDE (promoter cyoAp, sigma70): cyoA, cytochrome bo3 subunit 2; cyoB, cytochrome bo3 subunit 1; cyoC, cytochrome bo3 subunit 3; cyoD, cytochrome bo3 subunit 4; cyoE, heme O synthase
    activator when phosphorylated, site caggaaatacAATAAAAGTTTGGGATggttgtcatt at 69.5 from the transcription start; weak evidence (a person inferred or reviewed a computer inference of sequence function based on similarity to a consensus sequence.). PMID 25568260
- cusCFBA (promoter cusCp, sigma70): cusC, copper/silver export system outer membrane channel; cusF, copper/silver export system periplasmic binding protein; cusB, copper/silver export system membrane fusion protein; cusA, copper/silver export system RND permease
    activator when phosphorylated, site tattggcaaaATGACAATTTTGTCATttttctgtca at -53.5 from the transcription start; confirmed evidence (a person inferred or reviewed a computer inference of sequence function based on similarity to a consensus sequence.; binding of purified proteins; chip-chip evidence used in manual assertion; chip-pcr evidence used in manual assertion; gene expression analysis; high-throughput dna affinity purification (dap) sequencing; high-throughput genomic selex-chip evidence). PMID 11004187, 15773991, 27983483, 31586033, 34824476, 34220787, 25568260, 37453610
- cusRS (promoter cusRp, sigma70): cusR, DNA-binding transcriptional activator CusR; cusS, sensor histidine kinase CusS
    activator when phosphorylated, site tgacagaaaaATGACAAAATTGTCATtttgccaata at -57.5 from the transcription start; confirmed evidence (a person inferred or reviewed a computer inference of sequence function based on similarity to a consensus sequence.; binding of purified proteins; chip-chip evidence used in manual assertion; chip-pcr evidence used in manual assertion; gene expression analysis; beta-galactosidase reporter gene assay evidence; high-throughput dna affinity purification (dap) sequencing; high-throughput genomic selex-chip evidence). PMID 11004187, 15773991, 31586033, 37453610, 34824476, 34220787, 25568260, 27983483
